Ortholog: two-component system, chemotaxis family, CheB/CheR fusion protein
KEGG ortholog K13924
Symbol: cheBR
EC: 2.1.1.80, 3.1.1.61

Pathways:
Two-component system (map02020)
Bacterial chemotaxis (map02030)

Functional classification:
KEGG Orthology (KO) > Brite Hierarchies > Protein families: signaling and cellular processes > Two-component system
KEGG Orthology (KO) > Brite Hierarchies > Protein families: signaling and cellular processes > Bacterial motility proteins
Enzymes > 2. Transferases > 2.1  Transferring one-carbon groups > 2.1.1  Methyltransferases > 2.1.1.80  protein-glutamate O-methyltransferase
Enzymes > 3. Hydrolases > 3.1  Acting on ester bonds > 3.1.1  Carboxylic-ester hydrolases > 3.1.1.61  protein-glutamate methylesterase
Two-component system > CheA family > CheA-CheYBV (chemotaxis)
Bacterial motility proteins > Flagellar system > Chemotaxis proteins > Two component system proteins

Cross-references:
COG: COG2201 COG1352
GO: 0008983 0008984

References:
Miller LD et al. Diversity in bacterial chemotactic responses and niche adaptation. Adv Appl Microbiol 66:53-75 (2009) doi:10.1016/S0065-2164(08)00803-4
